Dinoprost tromethamine Drug Metabolism (SMP0130630, PW132298)

Organism: Homo sapiens
Category: Metabolite Pathway / Metabolic

Summary:
Dinoprost tromethamine is a drug that is not metabolized by the human body as determined by current research and biotransformer analysis. Dinoprost tromethamine passes through the liver and is then excreted from the body mainly through the kidney.

Proteins:
Solute carrier organic anion transporter family member 1B1 (SLCO1B1, Q9Y6L6)

Compounds and other labels in the diagram:
Dinoprost Tromethamine; Liver

References:
PMID 29126136, PMID 10358072, PMID 10601278, PMID 10644574